Caption: Schematic representation of EA protective effects on cognition in APP/PS1 mice.
Paper: Electroacupuncture Protects Cognition by Regulating Tau Phosphorylation and Glucose Metabolism via the AKT/GSK3β Signaling Pathway in Alzheimer’s Disease Model Mice. Anping Xu, et al. Front Neurosci. 2020;14:585476. PMC7714768, F6
Pathway figure: EA protective effects on cognition in APP/PS1 mice
